Organism: Penicillium brevicompactum NRRL 864
Core enzymes: NRPS, PT (DMATS)

Genes, in cluster order
- bvnA (QFZ94974.1): nonribosomal peptide synthetase BvnA
- bvnB (QFZ94975.1): FAD-dependent monooxygenase BvnB
- bvnC (QFZ94976.1): DMATS-type prenyltransferase BvnC
- bvnD (QFZ94977.1): cytochrome P450 monooxygenase BvnD
- bvnE (QFZ94978.1): isomerase BvnE

References: PMID 32923978, doi:10.1038/s41929-020-0454-9

The cluster makes brevianamide A (FunBGCs FBGC00568).